Isopentenyl phosphate
KEGG compound C20345
Also called: 3-Methylbut-3-en-1-yl phosphate

Properties
  Formula: C5H11O4P
  Exact mass: 166.0395
  Mol weight: 166.11

Reactions
  ATP + Isopentenyl phosphate <=> ADP + Isopentenyl diphosphate (R10093, EC 2.7.4.26)
  (R)-5-Phosphomevalonate + ATP <=> Isopentenyl phosphate + ADP + Orthophosphate + CO2 (R10561, EC 4.1.1.99)
  (R)-Mevalonate 3,5-bisphosphate <=> Isopentenyl phosphate + CO2 + Orthophosphate (R10781, EC 4.1.1.110)
  trans-Anhydromevalonate 5-phosphate <=> Isopentenyl phosphate + CO2 (R12895, EC 4.1.1.126)
  Isopentenyl diphosphate + H2O <=> Isopentenyl phosphate + Orthophosphate (R13127, EC 3.6.1.76)

Pathways
  Terpenoid backbone biosynthesis (map00900)
  Metabolic pathways (map01100)
  Biosynthesis of secondary metabolites (map01110)

Modules
  C5 isoprenoid biosynthesis, mevalonate pathway, archaea (M00849)

Cross-references
  PubChem: 163312083
  PDB-CCD: IP8[PDBj]
